A KEGG ortholog group

Name of this ortholog: N-acetyl-S-alkylcysteine monooxygenase
KEGG ortholog K28524
Symbol: cmoO
EC: 1.14.14.-

[Genes in model organisms]
  Bacillus subtilis subsp. subtilis 168: ytmO
